Organism: Homo sapiens
Source: UniProt family, subfamily

Members (4):
- EHMT2, SETDB1, SUV39H1, SUV39H2

Category: Suvar3-9